MNXR96551: Intracellular transport

Reaction: CDP-diacylglycerol(2-) [side 1] = CDP-diacylglycerol(2-) [side 2]
Mass and charge balanced. Transport between compartments.
Compounds:
- CDP-diacylglycerol(2-) (MNXM732258; biggM:cdpdag_cho)

The same reaction in each source database:
- BiGG CDPDAGtm_cho (Intracellular transport): CDP-diacylglycerol(2-) [mitochondrion] = CDP-diacylglycerol(2-) [cytosol]
